Organism: Homo sapiens

Regulation collected from pathway and interaction resources:
SST (Somatostatin) activates [this gene product] [CellCall, CellChatDB, CellPhoneDB, CellTalkDB, EMBRACE, Fantom5, Guide2Pharma, HPMR, HPRD, Ramilowski2015, STRING, Wang, connectomeDB2020, iTALK, scConnect; PMID 10598788, 11520208, 1337145, 15333679, 7988476, 8097479, 8769372, 9600011, 9650799, 9724791, 9784130]
CORT (Cortistatin) activates [this gene product] [CellChatDB, CellPhoneDB, CellTalkDB, EMBRACE, Fantom5, Guide2Pharma, HPMR, HPRD, Ramilowski2015, STRING, Wang, connectomeDB2020, iTALK, scConnect; PMID 10598788, 15333679, 9125122, 9205124, 9650799]
Binding partners, no direction known: MPDZ [DOMINO, Lit-BM-17, SPIKE; PMID 19071123]; TP53 [HPRD, SPIKE; PMID 8961277, 16713569]

Intercellular roles and location: cell surface, extracellular, intracellular, plasma membrane, plasma membrane transmembrane, receptor, transmembrane

Target: SSTR3
Identifier: P32745
Protein name: Somatostatin receptor type 3